Organism: Dietzia sp. (strain CQ4)

Member: Putative C(50) carotenoid beta-cyclase subunit A, gene lbtA, UniProt A1XI29, EC 5.5.1.-
  Location: Cell membrane; Multi-pass membrane protein
  Function: Involved in the biosynthesis of C(50) beta-cyclic carotenoids (PubMed:17008032). May have C(50) carotenoid beta-cyclase activity and produce the C(50) beta-cyclic carotenoid C.p.450 from the C(50) carotenoid dihydrobisanhydrobacterioruberin (DH-BABR) (Probable).
  Evidence for the pathway: experimental (PMID:17008032)
Member: C(50) beta-cyclic carotenoids biosynthesis protein LbtBC, gene lbtBC, UniProt A1XI30, EC 5.5.1.-, 2.5.1.150
  all-trans-lycopene + dimethylallyl diphosphate + H2O = dihydroisopentenyldehydrorhodopin + diphosphate [RHEA:58188]
  isopentenyldehydrorhodopin + dimethylallyl diphosphate + H2O = dihydrobisanhydrobacterioruberin + diphosphate [RHEA:58192]
  Location: Cell membrane; Multi-pass membrane protein
  Evidence for the pathway: experimental (PMID:17008032)

Pathway: Carotenoid biosynthesis in Dietzia sp. (strain CQ4).
